# Abieta-8,11,13-triene
KEGG compound C21425

## Properties
- Formula: C20H30
- Exact mass: 270.2348
- Mol weight: 270.45

## Reactions
- Miltiradiene <=> Abieta-8,11,13-triene (R10727)
- Abieta-8,11,13-triene + [Reduced NADPH---hemoprotein reductase] + Oxygen <=> Ferruginol + [Oxidized NADPH---hemoprotein reductase] + H2O (R12652, EC 1.14.14.175)

## Pathways
- Diterpenoid biosynthesis (map00904)
- Biosynthesis of secondary metabolites (map01110)

## Classification
- Lipids > PR  Prenol lipids > PR01 Isoprenoids > PR0104 C20 isoprenoids (diterpenes) > PR010405 Abietane diterpenoids

## Cross-references
- PubChem: 328082968
